penconazole
Homo sapiens, Comparative Toxicogenomics Database, MeSH C087058

Penconazole results in increased expression of mRNA:
- RXRA, TCF7L1, TPM3, TPR (PMID 23811263)

Penconazole results in decreased activity of protein:
- CYP19A1 (PMID 37422065)
- CYP51A1 (PMID 16989930)
- SLC22A8 (PMID 36669674)

Penconazole results in decreased expression of mRNA:
- CCND1, NCOA4 (PMID 23811263)

Penconazole binds to protein alternative form:
- CYP2C9 (PMID 29621561)

Interactions in context:
- [Sulfur co-treated with folpet co-treated with penconazole] affects the expression of BAX mRNA (PMID 35564597)
- [Sulfur co-treated with folpet co-treated with penconazole] results in increased expression of BAX mRNA (PMID 35564597)
- [N-(2,3-dichloro-4-hydroxyphenyl)-1-methylcyclohexanecarboxamide co-treated with pyrimethanil co-treated with Fenitrothion co-treated with triadimefon co-treated with quinoxyfen co-treated with penconazole] results in increased expression of CYP3A4 mRNA (PMID 25028461)
- [N-(2,3-dichloro-4-hydroxyphenyl)-1-methylcyclohexanecarboxamide co-treated with pyrimethanil co-treated with Fenitrothion co-treated with triadimefon co-treated with quinoxyfen co-treated with penconazole] results in increased activity of NR1I2 protein (PMID 25028461)

Effects on cell and tissue processes:
- [Sulfur co-treated with folpet co-treated with penconazole] results in increased apoptotic process, in Hep G2 Cells (PMID 35564597)
- [Sulfur co-treated with folpet co-treated with penconazole] results in increased apoptotic process, in A549 Cells (PMID 35564597)
- [Sulfur co-treated with mancozeb co-treated with penconazole] affects apoptotic process, in Hep G2 Cells (PMID 35564597)
- [Sulfur co-treated with mancozeb co-treated with penconazole] results in increased apoptotic process, in A549 Cells (PMID 35564597)
- penconazole results in decreased cell population proliferation, in Breast, Cell Line, Tumor (PMID 28855101)
- [Sulfur co-treated with folpet co-treated with penconazole] results in decreased cell population proliferation, in Hep G2 Cells (PMID 35564597)
- [Sulfur co-treated with folpet co-treated with penconazole] results in decreased cell population proliferation, in A549 Cells (PMID 35564597)
- [Sulfur co-treated with mancozeb co-treated with penconazole] results in decreased cell population proliferation, in Hep G2 Cells (PMID 35564597)
- [Sulfur co-treated with mancozeb co-treated with penconazole] results in decreased cell population proliferation, in A549 Cells (PMID 35564597)
- [Sulfur co-treated with folpet co-treated with penconazole] results in decreased cellular metabolic process, in Hep G2 Cells (PMID 35564597)
- [Sulfur co-treated with folpet co-treated with penconazole] results in increased cellular metabolic process, in A549 Cells (PMID 35564597)
- [Sulfur co-treated with mancozeb co-treated with penconazole] results in decreased cellular metabolic process, in Hep G2 Cells (PMID 35564597)
- [Sulfur co-treated with mancozeb co-treated with penconazole] results in decreased cellular metabolic process, in A549 Cells (PMID 35564597)
- [Sulfur co-treated with mancozeb co-treated with penconazole] results in increased necrotic cell death, in Hep G2 Cells (PMID 35564597)
- [Sulfur co-treated with mancozeb co-treated with penconazole] results in increased necrotic cell death, in A549 Cells (PMID 35564597)
- penconazole affects positive regulation of cell death, in Mammary Glands, Human, Cell Line (PMID 23811263)
- [Sulfur co-treated with folpet co-treated with penconazole] affects reactive oxygen species metabolic process, in Hep G2 Cells, Intracellular Space (PMID 35564597)
- [Sulfur co-treated with folpet co-treated with penconazole] affects reactive oxygen species metabolic process, in A549 Cells, Intracellular Space (PMID 35564597)
- [[Sulfur co-treated with folpet co-treated with penconazole] affects reactive oxygen species metabolic process] which results in decreased abundance of Reactive Oxygen Species, in Hep G2 Cells, Intracellular Space (PMID 35564597)
- [[Sulfur co-treated with folpet co-treated with penconazole] affects reactive oxygen species metabolic process] which results in decreased abundance of Reactive Oxygen Species, in A549 Cells, Intracellular Space (PMID 35564597)
- [Sulfur co-treated with folpet co-treated with penconazole] affects regulation of mitochondrial membrane potential, in A549 Cells, Mitochondria (PMID 35564597)
- [Sulfur co-treated with mancozeb co-treated with penconazole] affects regulation of mitochondrial membrane potential, in Hep G2 Cells, Mitochondria (PMID 35564597)
- [Sulfur co-treated with mancozeb co-treated with penconazole] affects regulation of mitochondrial membrane potential, in A549 Cells, Mitochondria (PMID 35564597)
- penconazole affects response to toxic substance, in Mammary Glands, Human, Cell Line (PMID 23811263)
